Enzyme: proclavaminate amidinohydrolase
EC 3.5.3.22
Class: Hydrolases > Acting on carbon-nitrogen bonds, other than peptide bonds > In linear amidines
Systematic name: amidinoproclavaminate amidinohydrolase
Also called: PAH; proclavaminate amidino hydrolase

Reaction
* amidinoproclavaminate + H2O = proclavaminate + urea

Reactions in KEGG
* Guanidinoproclavaminic acid + H2O <=> Proclavaminic acid + Urea (R05357)

Substrates
* amidinoproclavaminate; H2O

Products
* proclavaminate; urea

Pathways
* Clavulanic acid biosynthesis (map00331)
* Metabolic pathways (map01100)
* Biosynthesis of secondary metabolites (map01110)

Comment
* Forms part of the pathway for the biosythesis of the beta-lactamase inhibitor clavulanate in Streptomyces clavuligerus. It carries out an intermediary reaction between the first reaction of EC 1.14.11.21, clavaminate synthase, and the second and third reactions of that enzyme. Requires Mn2+.

Orthologs
* proclavaminate amidinohydrolase (pah, K12676)

History
* EC 3.5.3.22 created 2003

References
* Salowe SP et al. Elucidation of the order of oxidations and identification of an intermediate in the multistep clavaminate synthase reaction. Biochemistry 30:2281-92 (1991) PMID:1998687
* Zhou J et al. Spectroscopic studies of substrate interactions with clavaminate synthase 2, a multifunctional alpha-KG-dependent non-heme iron enzyme: correlation with mechanisms and reactivities. J Am Chem Soc 123:7388-98 (2001) PMID:11472170
* Townsend CA. New reactions in clavulanic acid biosynthesis. Curr Opin Chem Biol 6:583-9 (2002) PMID:12413541
* Wu TK et al. Identification, cloning, sequencing, and overexpression of the gene encoding proclavaminate amidino hydrolase and characterization of protein function in clavulanic acid biosynthesis. J Bacteriol 177:3714-20 (1995) PMID:7601835
